4'-methoxy-1-naphthylfenoterol
Homo sapiens, Comparative Toxicogenomics Database, MeSH C000603500

4'-methoxy-1-naphthylfenoterol results in decreased expression of protein:
- ABCB1, ABCC1, ABCC5, ABCG2, CCND1, CTNNB1, EGFR, PKM (PMID 27423937)
- HK2, PDPK1, SLC16A3, SLC2A8 (PMID 28741686)

4'-methoxy-1-naphthylfenoterol results in decreased activity of protein:
- GPR55 (PMID 27423937)

Interactions in context:
- 4'-methoxy-1-naphthylfenoterol inhibits the reaction [AM 251 results in increased expression of ABCG2 protein] (PMID 27423937)
- 4'-methoxy-1-naphthylfenoterol inhibits the reaction [AM 251 results in increased expression of EGFR protein] (PMID 27423937)
- 4'-methoxy-1-naphthylfenoterol inhibits the reaction [AM 251 results in increased activity of GPR55 protein] (PMID 27423937)

Effects on cell and tissue processes:
- 4'-methoxy-1-naphthylfenoterol inhibits the reaction [AM 251 results in increased activation of protein kinase B activity], in Pancreas, Cell Line, Tumor (PMID 27423937)
- 4'-methoxy-1-naphthylfenoterol results in decreased activation of protein kinase B activity, in Pancreas, Cell Line, Tumor (PMID 27423937)
- 4'-methoxy-1-naphthylfenoterol affects alanine metabolic process, in Pancreas, Cell Line, Tumor (PMID 28741686)
- [4'-methoxy-1-naphthylfenoterol affects alanine metabolic process] which results in increased abundance of Alanine, in Pancreas, Cell Line, Tumor (PMID 28741686)
- 4'-methoxy-1-naphthylfenoterol affects branched-chain amino acid metabolic process, in Pancreas, Cell Line, Tumor (PMID 28741686)
- [4'-methoxy-1-naphthylfenoterol affects branched-chain amino acid metabolic process] which results in increased abundance of Amino Acids, Branched-Chain, in Pancreas, Cell Line, Tumor (PMID 28741686)
- 4'-methoxy-1-naphthylfenoterol affects carnitine metabolic process, in Pancreas, Cell Line, Tumor (PMID 28741686)
- 4'-methoxy-1-naphthylfenoterol affects carnitine metabolic process, in MCF-7 Cells (PMID 28741686)
- 4'-methoxy-1-naphthylfenoterol affects carnitine metabolic process, in Breast, Cell Line, Tumor (PMID 28741686)
- [4'-methoxy-1-naphthylfenoterol affects carnitine metabolic process] which results in increased abundance of Carnitine, in Pancreas, Cell Line, Tumor (PMID 28741686)
- [4'-methoxy-1-naphthylfenoterol affects carnitine metabolic process] which results in increased abundance of Carnitine, in MCF-7 Cells (PMID 28741686)
- [4'-methoxy-1-naphthylfenoterol affects carnitine metabolic process] which results in increased abundance of Carnitine, in Breast, Cell Line, Tumor (PMID 28741686)
- 4'-methoxy-1-naphthylfenoterol results in decreased cellular metabolic process, in Pancreas, Cell Line, Tumor (PMID 28741686)
- 4'-methoxy-1-naphthylfenoterol affects creatine metabolic process, in Pancreas, Cell Line, Tumor (PMID 28741686)
- [4'-methoxy-1-naphthylfenoterol affects creatine metabolic process] which results in increased abundance of Creatinine, in Pancreas, Cell Line, Tumor (PMID 28741686)
- 4'-methoxy-1-naphthylfenoterol affects ketone body metabolic process, in Pancreas, Cell Line, Tumor, Plasma (PMID 28741686)
- 4'-methoxy-1-naphthylfenoterol affects ketone body metabolic process, in Pancreas, Cell Line, Tumor (PMID 28741686)
- [4'-methoxy-1-naphthylfenoterol affects ketone body metabolic process] which results in increased abundance of Ketone Bodies, in Pancreas, Cell Line, Tumor, Plasma (PMID 28741686)
- [4'-methoxy-1-naphthylfenoterol affects ketone body metabolic process] which results in increased abundance of Ketone Bodies, in Pancreas, Cell Line, Tumor (PMID 28741686)
- 4'-methoxy-1-naphthylfenoterol affects lactate metabolic process, in Breast, Cell Line, Tumor (PMID 28741686)
- 4'-methoxy-1-naphthylfenoterol affects lactate metabolic process, in MCF-7 Cells (PMID 28741686)
- 4'-methoxy-1-naphthylfenoterol affects lactate metabolic process, in Pancreas, Cell Line, Tumor (PMID 28741686)
- [4'-methoxy-1-naphthylfenoterol affects lactate metabolic process] which results in decreased abundance of Lactic Acid, in Breast, Cell Line, Tumor (PMID 28741686)
- [4'-methoxy-1-naphthylfenoterol affects lactate metabolic process] which results in decreased abundance of Lactic Acid, in MCF-7 Cells (PMID 28741686)
- [4'-methoxy-1-naphthylfenoterol affects lactate metabolic process] which results in decreased abundance of Lactic Acid, in Pancreas, Cell Line, Tumor (PMID 28741686)
- 4'-methoxy-1-naphthylfenoterol affects leucine metabolic process, in Pancreas, Cell Line, Tumor (PMID 28741686)
- [4'-methoxy-1-naphthylfenoterol affects leucine metabolic process] which results in increased abundance of Leucine, in Pancreas, Cell Line, Tumor (PMID 28741686)
- 4'-methoxy-1-naphthylfenoterol affects lysine metabolic process, in Pancreas, Cell Line, Tumor (PMID 28741686)
- [4'-methoxy-1-naphthylfenoterol affects lysine metabolic process] which results in increased abundance of Lysine, in Pancreas, Cell Line, Tumor (PMID 28741686)
- 4'-methoxy-1-naphthylfenoterol promotes the reaction [Doxorubicin results in decreased positive regulation of cell population proliferation], in Mammary Glands, Human, Cell Line, Tumor (PMID 27423937)
- 4'-methoxy-1-naphthylfenoterol promotes the reaction [Doxorubicin results in decreased positive regulation of cell population proliferation], in Pancreas, Cell Line, Tumor (PMID 27423937)
- 4'-methoxy-1-naphthylfenoterol promotes the reaction [Doxorubicin results in decreased positive regulation of cell population proliferation], in Neuroglia, Cell Line, Tumor (PMID 27423937)
- 4'-methoxy-1-naphthylfenoterol promotes the reaction [Gemcitabine results in decreased positive regulation of cell population proliferation], in Pancreas, Cell Line, Tumor (PMID 27423937)
- 4'-methoxy-1-naphthylfenoterol results in decreased positive regulation of cell population proliferation, in Pancreas, Cell Line, Tumor (PMID 27423937)
- 4'-methoxy-1-naphthylfenoterol results in decreased positive regulation of cell population proliferation, in Mammary Glands, Human, Cell Line, Tumor (PMID 27423937)
- 4'-methoxy-1-naphthylfenoterol inhibits the reaction [AM 251 results in increased positive regulation of protein import into nucleus], in Pancreas, Cell Line, Tumor (PMID 27423937)
- 4'-methoxy-1-naphthylfenoterol inhibits the reaction [[AM 251 results in increased positive regulation of protein import into nucleus] which affects the localization of CTNNB1 protein modified form], in Pancreas, Cell Line, Tumor (PMID 27423937)
- 4'-methoxy-1-naphthylfenoterol inhibits the reaction [[AM 251 results in increased positive regulation of protein import into nucleus] which affects the localization of HIF1A protein], in Pancreas, Cell Line, Tumor (PMID 27423937)
- 4'-methoxy-1-naphthylfenoterol inhibits the reaction [[AM 251 results in increased positive regulation of protein import into nucleus] which affects the localization of PKM protein modified form], in Pancreas, Cell Line, Tumor (PMID 27423937)
- 4'-methoxy-1-naphthylfenoterol results in decreased positive regulation of protein import into nucleus, in Pancreas, Cell Line, Tumor (PMID 27423937)
- [4'-methoxy-1-naphthylfenoterol results in decreased positive regulation of protein import into nucleus] which affects the localization of ABCB1 protein, in Pancreas, Cell Line, Tumor (PMID 27423937)
- [4'-methoxy-1-naphthylfenoterol results in decreased positive regulation of protein import into nucleus] which affects the localization of ABCG2 protein, in Pancreas, Cell Line, Tumor (PMID 27423937)
- [4'-methoxy-1-naphthylfenoterol results in decreased positive regulation of protein import into nucleus] which affects the localization of CTNNB1 protein modified form, in Pancreas, Cell Line, Tumor (PMID 27423937)
- [4'-methoxy-1-naphthylfenoterol results in decreased positive regulation of protein import into nucleus] which affects the localization of HIF1A protein, in Pancreas, Cell Line, Tumor (PMID 27423937)
- [4'-methoxy-1-naphthylfenoterol results in decreased positive regulation of protein import into nucleus] which affects the localization of PKM protein modified form, in Pancreas, Cell Line, Tumor (PMID 27423937)
- 4'-methoxy-1-naphthylfenoterol results in decreased xenobiotic export from cell, in Pancreas, Cell Line, Tumor (PMID 27423937)
- 4'-methoxy-1-naphthylfenoterol results in decreased xenobiotic export from cell, in Mammary Glands, Human, Cell Line, Tumor (PMID 27423937)
- [4'-methoxy-1-naphthylfenoterol results in decreased xenobiotic export from cell] which results in decreased export of Doxorubicin, in Pancreas, Cell Line, Tumor (PMID 27423937)
- [4'-methoxy-1-naphthylfenoterol results in decreased xenobiotic export from cell] which results in decreased export of Doxorubicin, in Mammary Glands, Human, Cell Line, Tumor (PMID 27423937)
